# cis-stilbene-oxide hydrolase
KEGG reaction R07627

Equation:
cis-Stilbene oxide + H2O <=> (+)-(1R,2R)-1,2-Diphenylethane-1,2-diol

Compounds:
  H2O (C00001, H2O)
  cis-Stilbene oxide (C16014, C14H12O)
  (+)-(1R,2R)-1,2-Diphenylethane-1,2-diol (C16015, C14H14O2)

Substrate-product pairs:
  cis-Stilbene oxide / (+)-(1R,2R)-1,2-Diphenylethane-1,2-diol (RC02087)

Enzymes:
  and (EC 3.3.2.9)

Cross-references:
  RHEA: 23903
